Protein: GLUD1 (glutamate dehydrogenase 1)
Organism: Homo sapiens
Source: PhosphoSitePlus regulatory sites
Protein type: Amino Acid Metabolism - alanine, aspartate and glutamate; Amino Acid Metabolism - arginine and proline; EC 1.4.1.3; Energy Metabolism - nitrogen; Mitochondrial; Other Amino Acids Metabolism - D-Glutamine and D-glutamate; Oxidoreductase
UniProt: P00367

Modified sites with a known effect (4):
- S384 phosphorylation: DILIPAAsEKQLTKS | domain ELFV_dehydrog | function: activity, induced; molecular association, regulation; enzymatic activity, induced | process: carcinogenesis, induced; transcription, induced; signaling pathway regulation | protein binding: IKKB (induced); NFkB-p65 (induced) | note: induces NF-kB activity and signaling | PMID 31447391
- K503 ubiquitylation: RISGASEkDIVHSGL | function: protein degradation; ubiquitination | process: cell growth, inhibited | note: ubiquitination of GLUD1 on K503 inhibits tumor growth of lung adenocarcinoma cells | PMID 37416474
- K503 acetylation: RISGASEkDIVHSGL | function: protein stabilization | note: HIF-1a stability and promoting CRC progression | PMID 37092319
- K527 acetylation: QIMRTAMkYNLGLDL | function: protein stabilization | note: HIF-1a stability and promoting CRC progression | PMID 37092319
